Pathway figure: Electrophilic Aldehyde 4-Hydroxy-2-Nonenal Mediated Signaling and Mitochondrial Dysfunction
Paper: Electrophilic Aldehyde 4-Hydroxy-2-Nonenal Mediated Signaling and Mitochondrial Dysfunction. Sudha Sharma, et al. Biomolecules. 2022 Nov;12(11):1555. PMC9687674, F2

Caption: Signaling of 4-HNE in Nrf2 and NF-κB pathway. Lower concentrations of 4-HNE lead to the induction of transcription factor Nrf2 (nuclear factor erythroid-2-related factor 2) and NF-κB (nuclear factor kappa B (NF-κB). This increase in Nrf2 causes an increase in gene expression, which leads to cardioprotection by enhancing synthesis of antioxidants. Increase in NF-κB leads to increased (↑) pro-inflammatory cytokine expression.
